hsa-miR-5094
Mus musculus, miRTarBase

Content: experimentally tested microRNA to target interactions; genes are those of the organism named

Weak evidence from HITS-CLIP聽, PMID 24038734 (1):
- Matcap1 (microtubule associated tyrosine carboxypeptidase 1)
